Pathway figure: Metabolic pathways and transcriptional regulons for purine biosynthesis and purine/pyrimidine uptake and salvage genes in E. coli
Paper: Identification of a transcription factor, PunR, that regulates the purine and purine nucleoside transporter punC in E. coli. Irina A. Rodionova, et al. Commun Biol. 2021;4:991. PMC8376909, F1

Caption: The de novo purine biosynthesis pathway is illustrated with blue arrows. Other enzymes involved in purine and pyrimidine metabolism are shown with black arrows. Nucleoside uptake transporters are shown having dashed boxes. PurR is a transcriptional repressor of most of the purine biosynthesis and salvage genes in response to hypoxanthine and guanine. The PurR-regulated genes are highlighted in orange. The purine uptake transporter NupG is under transcriptional control of CytR, DeoR and CRP (shown in yellow). The purine transporter PunC (YdhC), described in this study, is controlled by the LysR-family activator PunR (YdhB) and Nac, as highlighted in green. Abbreviations: IMP, inosine monophosphate; AMP, adenosine monophosphate; GMP, guanosine monophosphate.
